sitosterol degradation to androstenedione

Source: MetaCyc pathway diagram

Processes:
1. sitosterol + NAD+ => NADH + 3-oxo-24-ethyl-cholest-5-ene + H+
   catalysed by: sitosterol dehydrogenase
2. 3-oxo-24-ethyl-cholest-5-ene => 3-oxo-24-ethyl-cholest-4-ene
3. 3-oxo-24-ethyl-cholest-4-ene + H+ + NADH + O2 => 3-oxo-24-ethyl-26-hydroxy-cholest-4-ene + NAD+ + H2O
4. NAD+ + 3-oxo-24-ethyl-26-hydroxy-cholest-4-ene => 3-oxo-24-ethyl-26-al-cholest-4-ene + NADH + H+
5. 3-oxo-24-ethyl-26-al-cholest-4-ene + H2O + NAD+ => 3-oxo-24-ethyl-cholest-4-en-26-oate + 2 H+ + NADH
6. 3-oxo-24-ethyl-cholest-4-en-26-oate + ATP + coenzyme A => 3-oxo-24-ethyl-cholest-4-en-26-oyl-CoA + AMP + diphosphate
7. 3-oxo-24-ethyl-cholest-4-en-26-oyl-CoA + A => 3-oxo-24-ethyl-cholest-4,24-dien-26-oyl-CoA + A(H2)
8. ATP + 3-oxo-24-ethyl-cholest-4,24-dien-26-oyl-CoA + hydrogencarbonate => phosphate + H+ + ADP + 3-oxo-24-(isopropanoyl)-cholest-4,24-dien-26-oyl-CoA
   catalysed by: 3-oxo-24-ethyl-cholest-4,24-dien-26-oyl-CoA carboxylase
9. H2O + 3-oxo-24-(isopropanoyl)-cholest-4,24-dien-26-oyl-CoA => 3,24-dioxo-cholest-4-en-26-oate + propanoyl-CoA
10. coenzyme A + ATP + 3,24-dioxo-cholest-4-en-26-oate => AMP + diphosphate + 3,24-dioxocholest-4-en-26-oyl-CoA
11. coenzyme A + 3,24-dioxocholest-4-en-26-oyl-CoA => 3-oxochol-4-en-24-oyl-CoA + propanoyl-CoA
12. A + 3-oxochol-4-en-24-oyl-CoA => A(H2) + 3-oxochol-4,22-dien-24-oyl-CoA
   catalysed by: Rv3573c
13. 3-oxochol-4,22-dien-24-oyl-CoA + H2O => 22-hydroxy-3-oxochol-4-en-24-oyl-CoA
14. NAD+ + 22-hydroxy-3-oxochol-4-en-24-oyl-CoA => H+ + NADH + 3,22-dioxochol-4-en-24-oyl-CoA
15. 3,22-dioxochol-4-en-24-oyl-CoA + coenzyme A => acetyl-CoA + 3-oxo-4-pregnene-20-carboxyl-CoA
   catalysed by: 3-ketoacyl-CoA thiolase, peroxisomal [peroxisome]; 3-ketoacyl-CoA thiolase / 3-oxoacyl CoA thiolase
16. 3-oxo-4-pregnene-20-carboxyl-CoA + A => 3-oxo-4,17-pregnadiene-20-carboxyl-CoA + A(H2)
   catalysed by: 3-oxo-23,24-bisnorchol-4-en-22-oyl-CoA dehydrogenase (06530, 06520); 3-oxo-23,24-bisnorchol-4-en-22-oyl-CoA dehydrogenase (Rv3543c, Rv3544c)
17. H2O + 3-oxo-4,17-pregnadiene-20-carboxyl-CoA => 17-hydroxy-3-oxo-4-pregnane-20-carboxyl-CoA
   catalysed by: 3-oxo-23,24-bisnorchol-4,17(20)-dien-22-oyl-CoA hydratase (06540, 06550)
18. 17-hydroxy-3-oxo-4-pregnane-20-carboxyl-CoA => androst-4-ene-3,17-dione + propanoyl-CoA
   catalysed by: MT3644; 06560

Identifier: PWY-6948
